A drug

## Properties
- Formula: C6H13NO4. HCl
- Exact mass: 199.0611
- Mol weight: 199.63

## Efficacy
- Lysosomal storage disease treatment, Pharmacological chaperone

## Diseases
- Fabry disease (GLA variant)

## Targets
- GLA* [HSA_VAR:2717v2]

## Pathways of the targets
- Sphingolipid metabolism (hsa00600)
- Lysosome biogenesis (hsa04142)

## Networks
- Sphingolipid degradation (nt06014)

The drug described above: Migalastat hydrochloride (JAN/USAN)
KEGG drug D05031
Also called: Galafold (TN)

## Classification
- Anatomical Therapeutic Chemical (ATC) classification > A ALIMENTARY TRACT AND METABOLISM > A16 OTHER ALIMENTARY TRACT AND METABOLISM PRODUCTS > A16A OTHER ALIMENTARY TRACT AND METABOLISM PRODUCTS > A16AX Various alimentary tract and metabolism products > A16AX14 Migalastat
- USP drug classification > Genetic, Enzyme, or Protein Disorder: Replacement, Modifiers, Treatment > Migalastat
- Therapeutic category of drugs in Japan > 3  Agents affecting metabolism > 39  Other agents affecting metabolism > 399  Miscellaneous > 3999  Others
- Target-based classification of drugs > Enzymes > Hydrolases (EC3) > Glycosidases > GLA* [HSA_VAR:2717v2]
- New drug approvals in the USA [br08319.html] > New molecular entities and new therapeutic biological products
- New drug approvals in Europe [br08329.html] > European public assessment reports (EPAR) authorised medicine
- New drug approvals in Japan [br08318.html] > Drugs with new active ingredients
- New drug approvals in the USA, Europe and Japan [br08328.html] > Approval dates by FDA, EMA and PMDA
- Pharmacogenomic biomarkers [br08341.html] > Germline mutations in genetic disorder treatments

## Comment
- Pharmacological chaperone
- Therapeutic category: 3999
- ATC code: A16AX14
- Chemical structure group: DG02691
- Product (DG02691): D05031<JP/US>

## Cross-references
- CAS: 75172-81-5
- PubChem: 47206758
- LigandBox: D05031
